Category: Familial Dystonia
Organism: Homo sapiens
Source: DisGeNet, disease

Members (7):
1. ALDH5A1, GLRA1, GNAL, KMT2B, PRKRA, THAP1, TOR1A